A biochemical reaction

Equation:
N-Acetyl-alpha-neuraminate <=> N-Acetyl-beta-neuraminate

Compounds:
- N-Acetyl-alpha-neuraminate (C19909, C11H19NO9)
- N-Acetyl-beta-neuraminate (C19910, C11H19NO9)

Substrate-product pairs:
- N-Acetyl-alpha-neuraminate / N-Acetyl-beta-neuraminate (RC02659)

This reaction is N-acetyl-alpha-neuraminate 2-epimerase.
KEGG reaction R09797

Enzymes:
- N-acetylneuraminate epimerase (EC 5.1.3.24)

Orthologs:
- N-acetylneuraminate epimerase (nanM, K17948): E. coli nanM

Comment:
- two-step reaction (see R12769+R12770)
